One subsystem of Berzins2022 - Crypthecodinium cohnii medium scale model (BioModels MODEL2112300001), a genome-scale metabolic model of Crypthecodinium cohnii: 1 reaction.

reaction | equation | compartment | EC | gene rule | PMID
Tyrosine transaminase | 2-Oxoglutarate + L-Tyrosine ⇌ L-Glutamate + 3-(4-Hydroxyphenyl)pyruvate | cytoplasm | 2.6.1.1, 2.6.1.5, 2.6.1.9, 2.6.1.57 | - | -

Subsystem: Novobiocin biosynthesis